JWS Online model achcar4


Abstract
Previous models of glycolysis in the sleeping sickness parasite Trypanosoma brucei assumed that the core part of glycolysis in this unicellular parasite is tightly compartimentalized within an organelle, the glycosome, which had previously been shown to contain most of the glycolytic enzymes. The glycosomes were assumed to be largely impermeable, and exchange of metabolites between the cytosol and the glycosome was assumed to be regulated by specific transporters in the glycosomal membrane. This tight compartmentalization was considered to be essential for parasite viability. Recently, size-specific metabolite pores were discovered in the membrane of glycosomes. These channels are proposed to allow smaller metabolites to diffuse across the membrane but not larger ones. In light of this new finding, we re-analyzed the model taking into account uncertainty about the topology of the metabolic system in T. brucei, as well as uncertainty about the values of all parameters of individual enzymatic reactions. Our analysis shows that these newly-discovered nonspecific pores are not necessarily incompatible with our current knowledge of the glycosomal metabolic system, provided that the known cytosolic activities of the glycosomal enzymes play an important role in the regulation of glycolytic fluxes and the concentration of metabolic intermediates of the pathway.

Compartments (id, dimensions, size)
default_compartment 3.0 1.0
Species (id, initial quantity, compartment)
ADPc 1.0
ADPg 1.0
AMPc 0.1
AMPg 0.1
ATPc 4.9
ATPg 4.9
BPGA13c 0.01
BPGA13g 0.4
DHAPc 4.6
DHAPg 4.6
Fru16BPg 13.0
Fru6Pc 0.2
Fru6Pg 0.2
GA3Pc 0.01
GA3Pg 0.14
Glc6Pc 0.8
Glc6Pg 0.8
Glcc 0.01
Glce 5.0
Glcg 0.01
Gly3Pc 1.5
Gly3Pg 1.5
Glyc 0.000001
Glye 0.000001
Glyg 0.000001
NADHg 0.1
NADg 3.9
PEPc 1.4
PGA2c 0.5
PGA3c 17.0
PGA3g 17.0
Pig 0.0
Pyrc 14.0
Pyre 0.0

Reactions (id, equation, then rate law)
AKc {2.0}ADPc = AMPc + ATPc

(AKcAKck1*ADPc^2-AKcAKck2*AMPc*ATPc)/cytosol
AKg {44.5116}ADPg = {22.2558}AMPg + {22.2558}ATPg

(AKgAKgk1*ADPg^2-AKgAKgk2*AMPg*ATPg)/cytosol
ALDg ALDg {22.2558}Fru16BPg = {22.2558}DHAPg + {22.2558}GA3Pg

(ALDgALDgVmax*Fru16BPg*(1.-(DHAPg*GA3Pg)/(ALDgALDgKeq*Fru16BPg)))/(ALDgALDgKmFru16BP*cytosol*(1.+ADPg/ALDgALDgKiADP+AMPg/ALDgALDgKiAMP+ATPg/ALDgALDgKiATP)*(1.+DHAPg/ALDgALDgKmDHAP+Fru16BPg/(ALDgALDgKmFru16BP*(1.+ADPg/ALDgALDgKiADP+AMPg/ALDgALDgKiAMP+ATPg/ALDgALDgKiATP))+GA3Pg/ALDgALDgKmGA3P+(DHAPg*GA3Pg)/(ALDgALDgKmDHAP*ALDgALDgKmGA3P)+(Fru16BPg*GA3Pg)/(ALDgALDgKiGA3P*ALDgALDgKmFru16BP*(1.+ADPg/ALDgALDgKiADP+AMPg/ALDgALDgKiAMP+ATPg/ALDgALDgKiATP))))
ATPuc ATPc = ADPc

(ATPucATPuck*ATPc)/(cytosol*ADPc)
BPGA13tg {22.2558}BPGA13g = BPGA13c

(BPGA13tgBPGA13tgk*(-BPGA13c+BPGA13g))/cytosol
DHAPtg DHAPc = {22.2558}DHAPg

(DHAPtgDHAPtgk*(DHAPc-DHAPg))/cytosol
ENOc PGA2c = PEPc

(ENOcENOcVmax*(1-PEPc/(ENOcENOcKeq*PGA2c))*PGA2c)/(cytosol*ENOcENOcKmPGA2*(1.+PEPc/ENOcENOcKmPEP+PGA2c/ENOcENOcKmPGA2))
F6Ptg {22.2558}Fru6Pg = Fru6Pc

(F6PtgF6Ptgk*(-Fru6Pc+Fru6Pg))/cytosol
G3PDHg {22.2558}DHAPg + {22.2558}NADHg = {22.2558}Gly3Pg + {22.2558}NADg

(G3PDHgG3PDHgVmax*DHAPg*NADHg*(1.-(Gly3Pg*NADg)/(G3PDHgG3PDHgKeq*DHAPg*NADHg)))/(cytosol*G3PDHgG3PDHgKmDHAP*G3PDHgG3PDHgKmNADH*(1.+DHAPg/G3PDHgG3PDHgKmDHAP+Gly3Pg/G3PDHgG3PDHgKmGly3P)*(1.+NADHg/G3PDHgG3PDHgKmNADH+NADg/G3PDHgG3PDHgKmNAD))
G6Ptg {22.2558}Glc6Pg = Glc6Pc

(G6PtgG6Ptgk*(-Glc6Pc+Glc6Pg))/cytosol
GA3Ptg {22.2558}GA3Pg = GA3Pc

(GA3PtgGA3Ptgk*(-GA3Pc+GA3Pg))/cytosol
GAPDHg Pig + {22.2558}GA3Pg + {22.2558}NADg = {22.2558}BPGA13g + {22.2558}NADHg

(GAPDHgGAPDHgVmax*GA3Pg*NADg*(1.-(NADHg*BPGA13g)/(GAPDHgGAPDHgKeq*GA3Pg*NADg)))/(cytosol*GAPDHgGAPDHgKmGA3P*GAPDHgGAPDHgKmNAD*(1.+NADHg/GAPDHgGAPDHgKmNADH+NADg/GAPDHgGAPDHgKmNAD)*(1.+GA3Pg/GAPDHgGAPDHgKmGA3P+BPGA13g/GAPDHgGAPDHgKmBPGA13))
GKg {22.2558}ADPg + {22.2558}Gly3Pg = {22.2558}ATPg + {22.2558}Glyg

(GKgGKgVmax*ADPg*Gly3Pg*(1.-(ATPg*Glyg)/(GKgGKgKeq*ADPg*Gly3Pg)))/(cytosol*GKgGKgKmADP*GKgGKgKmGly3P*(1.+ADPg/GKgGKgKmADP+ATPg/GKgGKgKmATP)*(1.+Gly3Pg/GKgGKgKmGly3P+Glyg/GKgGKgKmGly))
GPOc Gly3Pc = DHAPc

(GPOcGPOcVmax*Gly3Pc)/(cytosol*GPOcGPOcKmGly3P*(1.+((1.+SHAM/GPOcGPOcKiSHAM)*Gly3Pc)/GPOcGPOcKmGly3P))
GlcTc Glce = Glcc

(GlcTcGlcTcVmax*(Glce-Glcc))/(cytosol*(GlcTcGlcTcKmGlc+Glce+Glcc+(GlcTcGlcTcalpha*Glce*Glcc)/GlcTcGlcTcKmGlc))
GlcTg Glcc = {22.2558}Glcg

(GlcTgGlcTgk*Glcc-GlcTgGlcTgk*Glcg)/cytosol
Gly3Ptg {22.2558}Gly3Pg = Gly3Pc

(Gly3PtgGly3Ptgk*(-Gly3Pc+Gly3Pg))/cytosol
GlyTc Glyc = Glye

(GlyTcGlyTck*(-Glye+Glyc)+(GlyTcGlyTcVrmax*GlyTcGlyTcy*(-Glye+Glyc))/(GlyTcGlyTcKmGlye*GlyTcGlyTcy+GlyTcGlyTcy*Glye+Glyc+(GlyTcGlyTcx*(1.-GlyTcGlyTcx+GlyTcGlyTcy)*Glye*Glyc)/(GlyTcGlyTcKmGlye*GlyTcGlyTcy)))/cytosol
Glytg {22.2558}Glyg = Glyc

(GlytgGlytgk*(-Glyc+Glyg))/cytosol
HXKg {22.2558}ATPg + {22.2558}Glcg = {22.2558}ADPg + {22.2558}Glc6Pg

(HXKgHXKgVmax*ATPg*(1.-(ADPg*Glc6Pg)/(HXKgHXKgKeq*ATPg*Glcg))*Glcg)/(cytosol*HXKgHXKgKmATP*HXKgHXKgKmGlc*(1.+ADPg/HXKgHXKgKmADP+ATPg/HXKgHXKgKmATP)*(1.+Glc6Pg/HXKgHXKgKmGlc6P+Glcg/HXKgHXKgKmGlc))
PFKg {22.2558}ATPg + {22.2558}Fru6Pg = {22.2558}ADPg + {22.2558}Fru16BPg

(PFKgPFKgKi1*PFKgPFKgVmax*ATPg*(1.-(ADPg*Fru16BPg)/(PFKgPFKgKeq*ATPg*Fru6Pg))*Fru6Pg)/(cytosol*PFKgPFKgKmATP*PFKgPFKgKmFru6P*(PFKgPFKgKi1+Fru16BPg)*(PFKgPFKgKsATP/PFKgPFKgKmATP+ADPg/PFKgPFKgKmADP+ATPg/PFKgPFKgKmATP+(ADPg*Fru16BPg)/(PFKgPFKgKi2*PFKgPFKgKmADP)+Fru6Pg/PFKgPFKgKmFru6P+(ATPg*Fru6Pg)/(PFKgPFKgKmATP*PFKgPFKgKmFru6P)))
PGA3Tg {22.2558}PGA3g = PGA3c

(-(PGA3TgPGA3Tgk*PGA3c)+PGA3TgPGA3Tgk*PGA3g)/cytosol
PGAMc PGA3c = PGA2c

(PGAMcPGAMcVmax*(1-PGA2c/(PGAMcPGAMcKeq*PGA3c))*PGA3c)/(cytosol*PGAMcPGAMcKmPGA3*(1.+PGA2c/PGAMcPGAMcKmPGA2+PGA3c/PGAMcPGAMcKmPGA3))
PGIg {22.2558}Glc6Pg = {22.2558}Fru6Pg

(PGIgPGIgVmax*(1-Fru6Pg/(PGIgPGIgKeq*Glc6Pg))*Glc6Pg)/(cytosol*PGIgPGIgKmGlc6P*(1.+Fru6Pg/PGIgPGIgKmFru6P+Glc6Pg/PGIgPGIgKmGlc6P))
PGKg {22.2558}BPGA13g + {22.2558}ADPg = {22.2558}PGA3g + {22.2558}ATPg

(PGKgPGKgVmax*ADPg*BPGA13g*(1.-(ATPg*PGA3g)/(PGKgPGKgKeq*ADPg*BPGA13g)))/(cytosol*PGKgPGKgKmADP*PGKgPGKgKmBPGA13*(1.+ADPg/PGKgPGKgKmADP+ATPg/PGKgPGKgKmATP)*(1.+BPGA13g/PGKgPGKgKmBPGA13+PGA3g/PGKgPGKgKmPGA3))
PYKc ADPc + PEPc = ATPc + Pyrc

(PYKcPYKcVmax*ADPc*(PEPc/(PYKcPYKcKmPEP*(1.+ADPc/PYKcPYKcKiADP+ATPc/PYKcPYKcKiATP)))^PYKcPYKcn*(1.-(ATPc*Pyrc)/(PYKcPYKcKeq*ADPc*PEPc)))/(cytosol*PYKcPYKcKmADP*(1.+ADPc/PYKcPYKcKmADP+ATPc/PYKcPYKcKmATP)*(1.+(PEPc/(PYKcPYKcKmPEP*(1.+ADPc/PYKcPYKcKiADP+ATPc/PYKcPYKcKiATP)))^PYKcPYKcn+Pyrc/PYKcPYKcKmPyr))
PyrTc Pyrc = Pyre

(PyrTcPyrTcVmax*Pyrc)/(cytosol*PyrTcPyrTcKmPyr*(1.+Pyrc/PyrTcPyrTcKmPyr))
TPIg {22.2558}DHAPg = {22.2558}GA3Pg

(TPIgTPIgVmax*DHAPg*(1-GA3Pg/(TPIgTPIgKeq*DHAPg)))/(cytosol*TPIgTPIgKmDHAP*(1.+DHAPg/TPIgTPIgKmDHAP+GA3Pg/TPIgTPIgKmGA3P))

Global parameters

Id Value
AKcAKck1 442.0
AKcAKck2 1000.0
AKgAKgk1 442.0
AKgAKgk2 1000.0
ALDgALDgKeq 0.084
ALDgALDgKiADP 1.51
ALDgALDgKiAMP 3.65
ALDgALDgKiATP 0.68
ALDgALDgKiGA3P 0.098
ALDgALDgKmDHAP 0.015
ALDgALDgKmFru16BP 0.009
ALDgALDgKmGA3P 0.067
ALDgALDgVmax 560.0
ATPucATPuck 50.0
BPGA13tgBPGA13tgk 1000.0
DHAPtgDHAPtgk 1000.0
ENOcENOcKeq 4.12
ENOcENOcKmPEP 0.24
ENOcENOcKmPGA2 0.054
ENOcENOcVmax 598.0
EXTERNAL 0.0
F6PtgF6Ptgk 1000.0
G3PDHgG3PDHgKeq 17085.0
G3PDHgG3PDHgKmDHAP 0.1
G3PDHgG3PDHgKmGly3P 2.0
G3PDHgG3PDHgKmNAD 0.4
G3PDHgG3PDHgKmNADH 0.01
G3PDHgG3PDHgVmax 465.0
G6PtgG6Ptgk 1000.0
GA3PtgGA3Ptgk 1000.0
GAPDHgGAPDHgKeq 0.066
GAPDHgGAPDHgKmBPGA13 0.1
GAPDHgGAPDHgKmGA3P 0.15
GAPDHgGAPDHgKmNAD 0.45
GAPDHgGAPDHgKmNADH 0.02
GAPDHgGAPDHgVmax 720.9
GKgGKgKeq 0.000837
GKgGKgKmADP 0.56
GKgGKgKmATP 0.24
GKgGKgKmGly 0.44
GKgGKgKmGly3P 3.83
GKgGKgVmax 200.0
GPOcGPOcKiSHAM 0.021
GPOcGPOcKmGly3P 1.7
GPOcGPOcVmax 368.0
GlcTcGlcTcKmGlc 1.1
GlcTcGlcTcVmax 111.7
GlcTcGlcTcalpha 0.75
GlcTgGlcTgk 250000.0
Gly3PtgGly3Ptgk 1000.0
GlyTcGlyTcKmGlye 0.17
GlyTcGlyTcVrmax 85.0
GlyTcGlyTck 8.5
GlyTcGlyTcx 1.0
GlyTcGlyTcy 1.0
GlytgGlytgk 1000.0
HXKgHXKgKeq 759.0
HXKgHXKgKmADP 0.126
HXKgHXKgKmATP 0.116
HXKgHXKgKmGlc 0.1
HXKgHXKgKmGlc6P 12.0
HXKgHXKgVmax 1929.0
O2c 1.0
PFKgPFKgKeq 1035.0
PFKgPFKgKi1 15.8
PFKgPFKgKi2 10.7
PFKgPFKgKmADP 1.0
PFKgPFKgKmATP 0.0648
PFKgPFKgKmFru6P 0.999
PFKgPFKgKsATP 0.0393
PFKgPFKgVmax 1708.0
PGA3TgPGA3Tgk 250.0
PGAMcPGAMcKeq 0.17
PGAMcPGAMcKmPGA2 0.16
PGAMcPGAMcKmPGA3 0.15
PGAMcPGAMcVmax 225.0
PGIgPGIgKeq 0.46
PGIgPGIgKmFru6P 0.12
PGIgPGIgKmGlc6P 0.4
PGIgPGIgVmax 1305.0
PGKgPGKgKeq 3376.0
PGKgPGKgKmADP 0.1
PGKgPGKgKmATP 0.29
PGKgPGKgKmBPGA13 0.003
PGKgPGKgKmPGA3 1.62
PGKgPGKgVmax 2862.0
PYKcPYKcKeq 10800.0
PYKcPYKcKiADP 0.64
PYKcPYKcKiATP 0.57
PYKcPYKcKmADP 0.114
PYKcPYKcKmATP 15.0
PYKcPYKcKmPEP 0.34
PYKcPYKcKmPyr 50.0
PYKcPYKcVmax 1020.0
PYKcPYKcn 2.5
PyrTcPyrTcKmPyr 1.96
PyrTcPyrTcVmax 230.0
SHAM 0.0
TPIgTPIgKeq 0.046
TPIgTPIgKmDHAP 1.2
TPIgTPIgKmGA3P 0.25
TPIgTPIgVmax 999.3
cytosol 5.4549
default 1.0
glycosome 0.2451

Local parameters

Id Value Reaction

Assignment rules

Rate rules

Algebraic rules

Trigger Assignments